Protein glycosylation in Saimiri boliviensis boliviensis (Bolivian squirrel monkey)

Class: Protein modification

Member: Galactoside alpha-(1,2)-fucosyltransferase 1, gene FUT1, UniProt Q866F0, EC 2.4.1.69, 2.4.1.344
  a beta-D-galactosyl-(1->4)-N-acetyl-beta-D-glucosaminyl derivative + GDP-beta-L-fucose = an alpha-L-Fuc-(1->2)-beta-D-Gal-(1->4)-beta-D-GlcNAc derivative + GDP + H(+) [RHEA:50668]
  a ganglioside GA1 + GDP-beta-L-fucose => a ganglioside Fuc-GA1 + GDP + H(+) [RHEA:48320]
  a beta-D-Gal-(1->3)-beta-D-GlcNAc-(1->3)-beta-D-Gal-(1->4)-beta-D-Glc-(1<->1')-Cer(d18:1(4E)) + GDP-beta-L-fucose => alpha-L-fucosyl-(1->2)- beta-D-galactosyl-(1->3)-N-acetyl-beta-D-glucosaminyl-(1->3)-beta-D-galactosyl-(1->4)-beta-D-glucosyl-(1<->1')-N-acylsphing-4-enine + GDP + H(+) [RHEA:32175]
  a neolactoside nLc4Cer(d18:1(4E)) + GDP-beta-L-fucose => a neolactoside IV(2)-alpha-Fuc-nLc4Cer(d18:1(4E)) + GDP + H(+) [RHEA:48304]
  a ganglioside GM1 + GDP-beta-L-fucose => a ganglioside Fuc-GM1 + GDP + H(+) [RHEA:48292]
  beta-D-galactosyl-(1->3)-N-acetyl-D-galactosamine + GDP-beta-L-fucose => alpha-L-fucosyl-(1->2)-beta-D-galactosyl-(1->3)-N-acetyl-D-galactosamine + GDP + H(+) [RHEA:62964]
  Location: Golgi apparatus, Golgi stack membrane; Single-pass type II membrane protein
  Function: Catalyzes the transfer of L-fucose, from a guanosine diphosphate-beta-L-fucose, to the terminal galactose residue of glycoconjugates through an alpha(1,2) linkage leading to H antigen synthesis that is an intermediate substrate in the synthesis of ABO blood group antigens. H antigen is essential for maturation of the glomerular layer of the main olfactory bulb, in cell migration and early cell-cell contacts during tumor associated angiogenesis (By similarity). Preferentially fucosylates soluble lactose and to a lesser extent fucosylates glycolipids gangliosides GA1 and GM1a (By similarity).
  Evidence for the pathway: by similarity
